N-butyloxycarbonyl-methionyl-aspartyl-glycyl-cysteinyl-glutamyl-leucine
Homo sapiens, Comparative Toxicogenomics Database, MeSH C545555

Interactions in context:
- N-butyloxycarbonyl-methionyl-aspartyl-glycyl-cysteinyl-glutamyl-leucine inhibits the reaction [WNT5A protein results in increased phosphorylation of MARCKS protein] (PMID 19901340)

Effects on cell and tissue processes:
- N-butyloxycarbonyl-methionyl-aspartyl-glycyl-cysteinyl-glutamyl-leucine inhibits the reaction [WNT5A protein results in increased cell chemotaxis], in Skin, Cell Line, Tumor (PMID 19901340)
- N-butyloxycarbonyl-methionyl-aspartyl-glycyl-cysteinyl-glutamyl-leucine results in decreased cell chemotaxis, in Skin, Cell Line, Tumor (PMID 19901340)
- N-butyloxycarbonyl-methionyl-aspartyl-glycyl-cysteinyl-glutamyl-leucine inhibits the reaction [[WNT5A protein affects cellular calcium ion homeostasis] which results in increased abundance of Calcium], in Skin, Cell Line, Tumor, Intracellular Space (PMID 19901340)
- N-butyloxycarbonyl-methionyl-aspartyl-glycyl-cysteinyl-glutamyl-leucine inhibits the reaction [TGFB1 protein results in increased wound healing, spreading of cells], in Skin, Cell Line, Tumor, Intracellular Space (PMID 19901340)
- N-butyloxycarbonyl-methionyl-aspartyl-glycyl-cysteinyl-glutamyl-leucine inhibits the reaction [WNT5A protein results in increased wound healing, spreading of cells], in Skin, Cell Line, Tumor, Intracellular Space (PMID 19901340)
- N-butyloxycarbonyl-methionyl-aspartyl-glycyl-cysteinyl-glutamyl-leucine results in decreased wound healing, spreading of cells, in Skin, Cell Line, Tumor (PMID 19901340)
